PHLPP1 (PH domain and leucine rich repeat protein phosphatase 1)
Signalling relations curated in SPIKE. Organism: Homo sapiens.

Upstream: CSNK1A1 inhibits (-) PHLPP1 by phosphorylation [Li 2009, PMID 19797085]